RHEA:59500: diphosphoinositol-polyphosphate diphosphatase

Enzyme classification: EC 3.6.1.52, diphosphoinositol-polyphosphate diphosphatase
Equation: 5-diphospho-1D-myo-inositol 1,3,4,6-tetrakisphosphate + H2O = 1D-myo-inositol 1,3,4,5,6-pentakisphosphate + phosphate + H(+)
Left side:
- 5-diphospho-1D-myo-inositol 1,3,4,6-tetrakisphosphate [5-diphospho-1D-myo-inositol 1,3,4,6-tetrakisphosphate(11−)]: CHEBI:142939; formula C6H7O24P6, charge -11; SMILES O=P([O-])([O-])O[C@@H]1[C@@H](OP(=O)([O-])OP(=O)([O-])[O-])[C@H](OP(=O)([O-])[O-])[C@@H](OP(=O)([O-])[O-])[C@@H](O)[C@H]1OP(=O)([O-])[O-]
- H2O [water]: CHEBI:15377; formula H2O, charge 0; SMILES O
Right side:
- 1D-myo-inositol 1,3,4,5,6-pentakisphosphate [myo-inositol 1,3,4,5,6-pentakisphosphate(10−)]: CHEBI:57733; formula C6H7O21P5, charge -10; SMILES O=P([O-])([O-])O[C@@H]1[C@@H](OP(=O)([O-])[O-])[C@H](OP(=O)([O-])[O-])[C@H](O)[C@H](OP(=O)([O-])[O-])[C@H]1OP(=O)([O-])[O-]
- phosphate [hydrogenphosphate]: CHEBI:43474; formula HO4P, charge -2; SMILES O=P([O-])([O-])O
- H(+) [hydron]: CHEBI:15378; formula H, charge 1; SMILES [H+]
Reaction SMILES (left to right): O=P([O-])([O-])O[C@@H]1[C@@H](OP(=O)([O-])OP(=O)([O-])[O-])[C@H](OP(=O)([O-])[O-])[C@@H](OP(=O)([O-])[O-])[C@@H](O)[C@H]1OP(=O)([O-])[O-].[H]O[H]>>O=P([O-])([O-])O[C@@H]1[C@@H](OP(=O)([O-])[O-])[C@H](OP(=O)([O-])[O-])[C@H](O)[C@H](OP(=O)([O-])[O-])[C@H]1OP(=O)([O-])[O-].O=P([O-])([O-])O.[H+]
Status: approved, chemically balanced.
Gene Ontology function: GO:0106211 inositol-5-diphosphate-1,3,4,6-tetrakisphosphate diphosphatase activity

Enzymes curated in Swiss-Prot (6 proteins, 6 organisms):
- Arabidopsis thaliana (Mouse-ear cress): DSP1, Inositol diphosphatase DSP1 (Q9ZVN4; physiological direction left-to-right; experimental; PMID:35468885)
- Homo sapiens (Human): NUDT4, Diphosphoinositol polyphosphate phosphohydrolase 2 (Q9NZJ9; physiological direction left-to-right; experimental; PMID:10777568)
- Saccharomyces cerevisiae (strain ATCC 204508 / S288c) (Baker's yeast): SIW14, Inositol diphosphatase SIW14 (P53965; experimental; PMID:29540476)
- Mus musculus (Mouse): Nudt4, Diphosphoinositol polyphosphate phosphohydrolase 2 (Q8R2U6; physiological direction left-to-right; by similarity)
- Pongo abelii (Sumatran orangutan) (Pongo pygmaeus abelii): NUDT4, Diphosphoinositol polyphosphate phosphohydrolase 2 (Q5RAF0; physiological direction left-to-right; by similarity)
- Rattus norvegicus (Rat): Nudt4, Diphosphoinositol polyphosphate phosphohydrolase 2 (Q99MY2; physiological direction left-to-right; by similarity)

Literature: PMID:9359429, PMID:35468885, PMID:29540476, PMID:10777568
